LOXL1: pathway-derived functional interactions
Reactome functional interaction network. Organism: Homo sapiens.

- LOXL1 acts on [catalysis] ELN, FBLN5, MFAP2, MFAP5.
- LOXL1 is acted on by [catalysis] BMP1, TLL1.